# RNA-binding Raly-like protein
KEGG ortholog K24994
Symbol: RALYL

## Functional classification
- KEGG Orthology (KO) > Brite Hierarchies > Protein families: signaling and cellular processes > Domain-containing proteins not elsewhere classified
- Domain-containing proteins not elsewhere classified > Other domain-containing proteins > RRM domain-containing proteins

## Genes in model organisms
- Homo sapiens (human): RALYL
- Mus musculus (house mouse): Ralyl
- Danio rerio (zebrafish): ralylb

## References
- Ji CN et al. A novel cDNA encodes a putative hRALY-like protein, hRALYL. Mol Biol Rep 30:61-7 (2003) doi:10.1023/a:1022295311177
